F5: pathway-derived functional interactions
Reactome functional interaction network. Organism: Homo sapiens.

- F5 acts on [activation, catalysis, inhibition] PROC, PROS1.
- F5 acts on [activation] F8.
- F5 acts on and is acted on by [activation, catalysis, same complex, shared input] FAM20C.
- F5 is acted on by [activation] FAM20A.
- F5 is acted on by [catalysis] CSNK1D.
- F5 is functionally linked, without direction, to [activation, catalysis, inhibition] F2.
- F5 is functionally linked, without direction, to [same complex, same reaction, shared input] F10.
- F5 is functionally linked, without direction, to [same complex, same reaction] TRAPPC2B.
- F5 is functionally linked, without direction, to [same complex, shared input] GOLGA2, GORASP1, LMAN1, MCFD2, RAB1A, SAR1B, SEC13, SEC16A, SEC16B, SEC22B, SEC23A, SEC23IP, SEC24A, SEC24B, SEC24C, SEC24D, SEC31A, TFG, TRAPPC1, TRAPPC10, TRAPPC2L, TRAPPC3, TRAPPC4, TRAPPC5, TRAPPC6A, TRAPPC6B, TRAPPC9, USO1.
- F5 is functionally linked, without direction, to [shared input] BET1, GOSR2, SCFD1, STX5.
- F5 is inhibited by (-) [inhibition] SERPINA5, SERPINC1, SERPIND1, SERPINE2.